bifunctional polynucleotide phosphatase/kinase
KEGG ortholog K08073
Symbol: PNKP
EC: 3.1.3.32, 2.7.1.78

## Pathways
* Base excision repair (map03410)

## Diseases
* Charcot-Marie-Tooth disease (H00264)
* Early infantile epileptic encephalopathy (H00606)
* Ataxia with ocular apraxia (H00848)

## Functional classification
* KEGG Orthology (KO) > Brite Hierarchies > Protein families: metabolism > Protein phosphatases and associated proteins
* KEGG Orthology (KO) > Brite Hierarchies > Protein families: genetic information processing > DNA repair and recombination proteins
* Enzymes > 2. Transferases > 2.7  Transferring phosphorus-containing groups > 2.7.1  Phosphotransferases with an alcohol group as acceptor > 2.7.1.78  polynucleotide 5'-hydroxyl-kinase
* Enzymes > 3. Hydrolases > 3.1  Acting on ester bonds > 3.1.3  Phosphoric-monoester hydrolases > 3.1.3.32  polynucleotide 3'-phosphatase
* Protein phosphatases and associated proteins > HAD phosphatases > Other HAD phosphatases
* DNA repair and recombination proteins > Eukaryotic type > SSBR (single strand breaks repair) > BER (base exicision repair) > Other BER factors

## Genes in model organisms
* Homo sapiens (human): PNKP
* Mus musculus (house mouse): Pnkp
* Drosophila melanogaster (fruit fly): PNKP
* Caenorhabditis elegans (nematode): F21D5.5
* Arabidopsis thaliana (thale cress): AT3G14890
* Rattus norvegicus (rat): Pnkp
* Danio rerio (zebrafish): pnkp
* Schizosaccharomyces pombe (fission yeast): pnk1
* Oryza sativa japonica (Japanese rice): 4327876

## Cross-references
* GO: 0046403 0046404

## References
* Jilani A et al. Molecular cloning of the human gene, PNKP, encoding a polynucleotide kinase 3'-phosphatase and evidence for its role in repair of DNA strand breaks caused by oxidative damage. J Biol Chem 274:24176-86 (1999) doi:10.1074/jbc.274.34.24176
